Agmatine biosynthesis in Neisseria meningitidis serogroup B (strain ATCC BAA-335 / MC58)

Class: Amine and polyamine biosynthesis

Sub-pathway: agmatine from L-arginine
Step 1 of 1: Biosynthetic arginine decarboxylase, gene speA (NMB0468), UniProt Q9K0U3, EC 4.1.1.19
  L-arginine + H(+) = agmatine + CO2 [RHEA:17641]
  Cofactors: Mg(2+), pyridoxal 5'-phosphate
  Evidence for the pathway: by sequence model
